# Phenylsulfate
KEGG compound C02180
Also called: Phenol sulfate

[Properties]
Formula: C6H6O4S
Exact mass: 173.9987
Mol weight: 174.18

[Cross-references]
CAS: 937-34-8
PubChem: 5252
ChEBI: 27905
J-GLOBAL: J32.910J
